Receptor: ITGB2+ITGAL
Organism: Homo sapiens

Ligands in cell-cell communication lists:
1. F11R (Junctional adhesion molecule A): listed by CellPhoneDB v5, ICELLNET v2; Adhesion by Prothrombin; ligand-receptor; Cell adhesion; PMID 11812992, 15528364
2. ICAM1 (Intercellular adhesion molecule 1): listed by CellPhoneDB v5, ICELLNET v2; Adhesion by ICAM; ligand-receptor; Cell adhesion; PMID 23418628, 10940895
3. ICAM2 (Intercellular adhesion molecule 2): listed by CellPhoneDB v5, ICELLNET v2; Adhesion by ICAM; ligand-receptor; Cell adhesion; PMID 10427988
4. ICAM3 (Intercellular adhesion molecule 3): listed by CellPhoneDB v5, ICELLNET v2; Adhesion by ICAM; ligand-receptor; Cell adhesion; PMID 10427988
5. ICAM4 (Intercellular adhesion molecule 4): listed by CellPhoneDB v5, ICELLNET v2; Adhesion by ICAM; ligand-receptor; Cell adhesion; PMID 35922511